RHEA:72835: 3',3'-cUAMP + H2O = U[3'-5']pAp[3'] + H(+)

Left side:
- 3',3'-cUAMP [3',3'-cUAMP(2−)]: CHEBI:143809; formula C19H21N7O14P2, charge -2; SMILES Nc1ncnc2c1ncn2[C@@H]1O[C@@H]2COP(=O)([O-])O[C@H]3[C@@H](O)[C@H](n4ccc(=O)[nH]c4=O)O[C@@H]3COP(=O)([O-])O[C@H]2[C@H]1O
- H2O [water]: CHEBI:15377; formula H2O, charge 0; SMILES O
Right side:
- U[3'-5']pAp[3']: CHEBI:192498; formula C19H22N7O15P2, charge -3; SMILES Nc1ncnc2c1ncn2[C@@H]1O[C@H](COP(=O)([O-])O[C@H]2[C@@H](O)[C@H](n3ccc(=O)[nH]c3=O)O[C@@H]2CO)[C@@H](OP(=O)([O-])[O-])[C@H]1O
- H(+) [hydron]: CHEBI:15378; formula H, charge 1; SMILES [H+]
Reaction SMILES (left to right): NC1=NC=NC2=C1N=CN2[C@@H]1O[C@@H]2COP(=O)([O-])O[C@H]3[C@@H](O)[C@H](N4C=CC(=O)NC4=O)O[C@@H]3COP(=O)([O-])O[C@H]2[C@H]1O.[H]O[H]>>NC1=NC=NC2=C1/N=C\N2[C@@H]1O[C@H](COP(=O)([O-])O[C@H]2[C@@H](O)[C@H](N3C=CC(=O)NC3=O)O[C@@H]2CO)[C@@H](OP(=O)([O-])[O-])[C@H]1O.[H+]
Status: approved, chemically balanced.

Enzymes curated in Swiss-Prot (10 proteins, 10 organisms):
- Acinetobacter phage Ac42 (Acinetobacter phage 42): 57B, Anti-CBASS protein Acb1 (E5EYS5; physiological direction left-to-right; experimental; PMID:35395152)
- Caulobacter sp. (strain RHG1): Anti-CBASS protein Acb1 (P0DTK9; physiological direction left-to-right; experimental; PMID:35395152)
- Enterobacteria phage T4 (Bacteriophage T4): 57B, Anti-CBASS protein Acb1 (P04533; physiological direction left-to-right; experimental; PMID:35395152)
- Erwinia phage FBB1: Anti-CBASS protein Acb1 (A0A868BQY3; physiological direction left-to-right; experimental; PMID:35395152)
- Escherichia phage RB16: 57B, Anti-CBASS protein Acb1 (D9ICP2; physiological direction left-to-right; experimental; PMID:35395152)
- Salmonella phage S16 (Salmonella phage vB_SenM-S16): Anti-CBASS protein Acb1 (M1EAP5; physiological direction left-to-right; experimental; PMID:35395152)
- Shigella phage SP18: gp57B, Anti-CBASS protein Acb1 (E3SEW0; physiological direction left-to-right; experimental; PMID:35395152)
- Sphingomonas paeninsulae: D3Y57_19160, Anti-CBASS protein Acb1 (A0A494TJG7; physiological direction left-to-right; experimental; PMID:35395152)
- Vibrio phage KVP40 (isolate Vibrio parahaemolyticus/Japan/Matsuzaki/1991) (KVP40) (Bacteriophage KVP40): 57B, Anti-CBASS protein Acb1 (Q6WHI1; physiological direction left-to-right; experimental; PMID:35395152)
- Yersinia phage phiR1-RT: g142, Anti-CBASS protein Acb1 (I7K316; physiological direction left-to-right; experimental; PMID:35395152)

Literature: PMID:35395152
